microRNA: rno-miR-29b-3p
Species: Rattus norvegicus
Database: miRTarBase
Content: experimentally tested microRNA to target interactions; genes are those of the organism named

Repressed targets with strong evidence (14):
- Cav2 (caveolin 2): Immunoprecipitaion, Luciferase reporter assay, Microarray, Northern blot, Western blot; PMID 17652184
- Col12a1 (collagen type XII alpha 1 chain): Reporter assay;Other; PMID 20194304
- Col1a1 (collagen type I alpha 1 chain): Reporter assay;Other; PMID 20194304
- Col3a1 (collagen type III alpha 1 chain): Reporter assay;qRT-PCR;Other; PMID 20194304
- Col4a1 (collagen type IV alpha 1 chain): Reporter assay;qRT-PCR;Other; PMID 20194304
- Col5a1 (collagen type V alpha 1 chain): Reporter assay;qRT-PCR;Other; PMID 20194304
- Col5a2 (collagen type V alpha 2 chain): Reporter assay;qRT-PCR;Other; PMID 20194304
- Col5a3 (collagen type V alpha 3 chain): Reporter assay;qRT-PCR;Other; PMID 20194304
- Col7a1 (collagen type VII alpha 1 chain): Reporter assay;qRT-PCR;Other; PMID 20194304
- Col8a1 (collagen type VIII alpha 1 chain): Reporter assay; PMID 20194304
- Dnmt3b (DNA methyltransferase 3 beta): Luciferase reporter assay, qRT-PCR, Western blot (site AGCCTGGCATGGTGCTC, AGCCTGOCATTICTCTC); PMID 24138392
- Insig1 (insulin induced gene 1): Immunoprecipitaion, Luciferase reporter assay, Microarray, Northern blot, Western blot; PMID 17652184
- Itgb1 (integrin subunit beta 1): Reporter assay;qRT-PCR;Other; PMID 20194304
- Mmp2 (matrix metallopeptidase 2): Reporter assay;Other; Luciferase reporter assay (site UGGUGCU); PMID 20194304, 28164126

Tested and not found to be a functional target (1):
- Vegfa (vascular endothelial growth factor A): Luciferase reporter assay, qRT-PCR, Western blot; PMID 23951316
